copper oxychloride
Homo sapiens, Comparative Toxicogenomics Database, MeSH C007120

Effects on cell and tissue processes:
- copper oxychloride affects cytokinetic process, in Mouth, Epithelial Cells (PMID 26500434)
- copper oxychloride affects micronucleus organization, in Mouth, Epithelial Cells (PMID 26500434)
- copper oxychloride results in increased nuclear fragmentation involved in apoptotic nuclear change, in Mouth, Epithelial Cells (PMID 26500434)
